# GCH1
Organism: Homo sapiens
Identifier: P30793
Protein name: GTP cyclohydrolase 1

Regulation collected from pathway and interaction resources:
- GCHFR (GTP cyclohydrolase 1 feedback regulatory protein) inhibits GCH1 [HINT, HPRD, SIGNOR, SPIKE; PMID 16696853, 33229582, 33387654, 8702680, 11361142, 17145710]
- CSNK2A1 (Casein kinase II subunit alpha) acts on GCH1 [InnateDB, PhosphoSite, Sparser; PMID 19294699, 17704208, 19926872]
- AHSA1 (Activator of 90 kDa heat shock protein ATPase homolog 1) activates GCH1 [HPRD, Lit-BM-17, SIGNOR, SPIKE; PMID 16696853, 17145710]
- HSPB1 (Heat shock protein beta-1) activates GCH1 [SIGNOR; PMID 18241680]
- Signalling regulators without a cited paper, each inhibits GCH1: CAV1 [Wang]
- Signalling regulators without a cited paper, each activates GCH1: IFNG [Wang]
- ATF2 (Cyclic AMP-dependent transcription factor ATF-2) induces transcription of GCH1 [ExTRI, GEREDB, SIGNOR; PMID 11701761, 16149046]
- CREB1 (Cyclic AMP-responsive element-binding protein 1) induces transcription of GCH1 [ExTRI, NTNU.Curated, SIGNOR; PMID 16149046, 19447893]
- FEV (Protein FEV) induces transcription of GCH1 [GOA; PMID 25642596]
- FOXP3 (Forkhead box protein P3) regulates transcription of GCH1 [HTRIdb; PMID 20554955]
- JUN (Transcription factor Jun) induces transcription of GCH1 [ExTRI, GEREDB, SIGNOR; PMID 16149046]
- NFYA (Nuclear transcription factor Y subunit alpha) induces transcription of GCH1 [SIGNOR; PMID 15496512]
- NFYB (Nuclear transcription factor Y subunit beta) induces transcription of GCH1 [SIGNOR; PMID 15496512]
- NFYC (Nuclear transcription factor Y subunit gamma) induces transcription of GCH1 [SIGNOR; PMID 15496512]
- hsa-miR-1-3p targets the mRNA of GCH1 [miRecords; PMID 15685193]
- Phosphorylation at Ser81 by CSNK2A1 [PhosphoSite, Sparser; PMID 19926872]
- Binding partners, no direction known: GCH1 [BioGRID, HINT, HPRD, Lit-BM-17; PMID 11087827, 2463916, 16696853, 33229582, 33387654]; HSPA8 [HPRD, SPIKE; PMID 16696853, 17145710]; RAB26 [HPRD, SPIKE; PMID 16696853, 17145710]; RLF [HPRD, SPIKE; PMID 16696853, 17145710]; YWHAZ [InnateDB, IntAct, Lit-BM-17; PMID 21988832]

Intercellular roles and location: intracellular